# RbsR - Shewanellaceae

Organism: Shewanellaceae
Source: RegPrecise 3
Regulator type: Transcription factor
Regulation mode: repressor
Genomes: Shewanella pealeana ATCC 700345 (6 genes); Shewanella halifaxensis HAW-EB4 (6 genes)
Most common sites: ATATCGAAACGTTTCGATTA, TTATCGAAACGTTTCGATCG

Regulated gene orthologs, most conserved first:
- rbsD (D-ribose pyranase (D-ribose mutarotase) (EC 5.5.1.n1)): 2 of 2 genomes (Spea_0514, Shal_0578)
- rbsA (Ribose ABC transport system, ATP-binding protein RbsA (TC 3.A.1.2.1)): 2 of 2 genomes (Spea_0515, Shal_0579)
- rbsC (Ribose ABC transport system, permease protein RbsC (TC 3.A.1.2.1)): 2 of 2 genomes (Spea_0516, Shal_0580)
- rbsB (Ribose ABC transport system, periplasmic ribose-binding protein RbsB (TC 3.A.1.2.1)): 2 of 2 genomes (Spea_0517, Shal_0581)
- rbsK (Ribokinase (EC 2.7.1.15)): 2 of 2 genomes (Spea_0518, Shal_0582)
- rbsR (Transcriptional repressor of ribose utilization, LacI family): 2 of 2 genomes (Spea_0519, Shal_0583)

Biological process: Ribose utilization
Effector: Ribose
Regulator family: LacI
